MNXR165831: protein-tyrosine sulfotransferase

Reaction: L-tyrosyl-[protein] (MNXM1089928) + 3'-phosphoadenylyl sulfate (MNXM1104555) = O-sulfo-L-tyrosine-[protein] (MNXM1090346) + adenosine 3',5'-bisphosphate (MNXM1103458)
Not balanced or not checked.
EC numbers: 2.8.2.20 (protein-tyrosine sulfotransferase)

The same reaction in each source database:
- Rhea 16801: L-tyrosyl-[protein] + 3'-phosphoadenylyl sulfate = O-sulfo-L-tyrosine-[protein] + adenosine 3',5'-bisphosphate + H(+)
